Organism: Zymomonas mobilis subsp. mobilis ZM4
Source: RegPrecise 3
Regulator type: RNA regulatory element
Size: 1 genes in 1 operons
Method: comparative genomics reconstruction; positions are relative to the first gene's start codon

Regulated operons:
Operon thiC
  Element: AGGCATCCCCGGGGG... at -180 (score 69.3)
  thiC (ZMO0172): Thiamin biosynthesis protein ThiC

Regulon: TPP regulon
Biological process: Thiamine biosynthesis
Effector: Thiamine pyrophosphate
Regulator family: RF00059
Regulog: TPP - Sphingomonadales
